Pathway figure: IQGAP1-mediated signaling in cancer progression
Paper: IQGAP1: cross-disease target via receptor-pathway networks. Shaopeng Zhu, et al. Front Oncol. 2025;15(NA). PMC12479253, F2
Possible Homo sapiens genes, matched automatically to the figure's text: CDC42, TRIM56, EGFR, PDK1, IQGAP1, MTOR, RHOC, RHOA, CTNNB1, KRAS

Caption: IQGAP1-mediated signaling in cancer progression. IQGAP1 plays a key role in cancer progression by regulating key signaling pathways associated with cell migration, proliferation, and metastasis. In head and neck cancers, IQGAP1 regulates EGFR signaling through the PI3K/mTOR/AKT pathway, promoting cell migration and altering the phosphorylation of splicing proteins. In breast cancer, IQGAP1 activates RhoA/C GTPases, enhancing cell proliferation and migration. In hepatocellular carcinoma, IQGAP1 promotes the Wnt/β-catenin pathway, leading to increased cell proliferation and metastasis. In pancreatic cancer, IQGAP1 regulates the KRAS signaling pathway, activating the MAPK/ERK pathway to support tumor survival and spread. In gastrointestinal cancer, IQGAP1 is associated with RhoC GTPases and the MAPK signaling pathway, driving cell growth and migration. Finally, in gliomas, IQGAP1 interacts with TRIM56 and CDC42, influencing actin dynamics and cell motility. This figure illustrates the multifaceted role of IQGAP1 in regulating key pathways across different cancer types, highlighting its central role in cancer progression
